Organism: Homo sapiens

Regulation collected from pathway and interaction resources:
1. AR (Androgen receptor) regulates transcription of [this gene product] [HTRIdb; PMID 20610535]

Intercellular roles and location: intracellular

Target: ANKMY1
Identifier: Q9P2S6
Protein name: Ankyrin repeat and MYND domain-containing protein 1